A drug group

## Class
* Antineoplastic
* DG01682  Anthracycline antineoplastic
* DG01727  Anthraquinone antineoplastic
* DG01529  Topoisomerase inhibitor
* DG01527  Topoisomerase II inhibitor

This drug group is Pixantrone.
KEGG drug group DG00704

## Members
* D05522  Pixantrone (USAN/INN)
* D09654  Pixantrone dimaleate (USAN)

## Comment
* ATC code: L01DB11
